defibrotide
Homo sapiens, Comparative Toxicogenomics Database, MeSH C036901

Effects on cell and tissue processes:
- Calcium inhibits the reaction [defibrotide inhibits the reaction [Calcimycin results in increased neutrophil activation]], in Neutrophils (PMID 1662474)
- Calcium inhibits the reaction [defibrotide inhibits the reaction [Ionomycin results in increased neutrophil activation]], in Neutrophils (PMID 1662474)
- defibrotide inhibits the reaction [Calcimycin results in increased neutrophil activation], in Neutrophils (PMID 1662474)
- defibrotide inhibits the reaction [Ionomycin results in increased neutrophil activation], in Neutrophils (PMID 1662474)
